Relations of Homo sapiens ARX in Comparative Toxicogenomics Database, through Pathway Commons
This database curates links between chemicals and genes. Its gene-to-gene pairs are inferred by rule, often only because both genes are linked to the same chemical, so the cited papers may not show a direct effect.

ARX has its expression controlled by NOG [PMID 27188386].
ARX is affected by Enterolactone [PMID 19167446]; N(alpha)-methyl-L-tryptophan [PMID 31054353]; Resveratrol [PMID 23557933]; acrylamide [PMID 32763439]; aflatoxin B1 [PMID 30157460]; aristolochic acid A [PMID 33212167]; arsenite(3-) [PMID 23974009]; atrazine [PMID 22378314, 31315571]; benzo[a]pyrene [PMID 27901495]; bis(2-ethylhexyl) phthalate [PMID 28123099, 31163220]; bisphenol A [PMID 31601247]; caffeine [PMID 35688186]; cisplatin [PMID 27392435]; coumestrol [PMID 19167446]; dorsomorphin [PMID 27188386]; entinostat [PMID 26272509, 27188386]; hydroquinone O-beta-D-glucopyranoside [PMID 17103032]; mercury dibromide [PMID 26272509, 27188386]; methylmercury chloride [PMID 28001369]; p-chloromercuribenzoic acid [PMID 26272509, 27188386]; panobinostat [PMID 26272509, 27188386]; phenylmercury acetate [PMID 26272509, 27188386]; propanal [PMID 26079696]; silicon dioxide [PMID 25895662]; trichostatin A [PMID 15901671, 24935251, 26272509, 27188386].
ARX is affected by valproic acid [PMID 15901671, 23179753, 24383497, 24849673, 25979313, 26272509 and 3 more].